RNA Polymerase II Promoter Escape

Organism: Homo sapiens
Source: Reactome R-HSA-73776; GO: transcription elongation by RNA polymerase II (GO:0006368)

Part of: RNA Polymerase II Transcription Initiation And Promoter Clearance

RNA Polymerase II promoter escape occurs after the first phosphodiester bond has been created.
PMID: 9405375

Steps, following the curated links (steps without a link are placed after those that make their inputs):

Step 1: Unwinding DNA for the nascent transcript
The human BTF2 basic transcription factor (also called TFIIH), is required for class1 gene transcription of transcripts. TFIIH has an adenosine triphosphate-dependent DNA helicase activity. The helicase activity is closely associated with the multi-subunit BTF2/TFIIH transcription factor which also has a CTD protein kinase activity.
Reaction: NTP(4-) + pol II transcription complex => PPi + pol II transcription complex
Location: nucleoplasm
Catalysed by: TFIIH, 3'-5' DNA helicase activity (active unit: ERCC3) (EC 5.6.2.4)
Where:
  NTP(4-) = nucleoside 5'-triphoshate(4-)
  pol II transcription complex = complex of TFIIA, TFIIH, GTF2B, TFIIE, template DNA with first transcript dinucleotide, opened to +8 position, RNA Polymerase II (unphosphorylated):TFIIF complex, TFIID
  TFIIA = complex of GTF2A1(1-274), GTF2A1(275-376), GTF2A2
  TFIIH = complex of GTF2H2, GTF2H5, ERCC2, ERCC3, GTF2H4, CAK, GTF2H1, GTF2H3
  CAK = complex of CDK7, MNAT1, CCNH
  TFIIE = complex of GTF2E2, GTF2E1
  RNA Polymerase II (unphosphorylated):TFIIF complex = complex of TFIIF, RNA Polymerase II holoenzyme complex (unphosphorylated)
  TFIIF = complex of GTF2F2, GTF2F1
  RNA Polymerase II holoenzyme complex (unphosphorylated) = complex of POLR2J, POLR2G, POLR2H, POLR2E, POLR2L, POLR2B, POLR2K, POLR2I, POLR2D, POLR2A, POLR2C, POLR2F
  TFIID = complex of TAF3, TAF12, TAF11, TAF9, TAF2, TAF4, TAF9B, TAF1,TAF1L, TAF5, TBP, TAF4B, TAF13, TAF7,TAF7L, TAF6, TAF15, TAF10, TAF8
  TAF1,TAF1L = any of TAF1, TAF1L
  TAF7,TAF7L = any of TAF7, TAF7L
PMID: 11784853, 8465201, 9405375
Follows, from another pathway: Newly Formed Phosphodiester Bond Stabilized and PPi Released (in RNA Polymerase II Transcription Initiation)
Followed by: step 2

Step 2: Unwinding of DNA for the Nascent Transcript: Second Transition
The human BTF2 basic transcription factor (also called TFIIH), is required for class1 gene transcription of the second round of transcripts. TFIIH has an adenosine triphosphate-dependent DNA helicase activity. The helicase activity is closely associated with the multi-subunit BTF2/TFIIH transcription factor which also has a CTD protein kinase activity.
Reaction: pol II transcription complex containing 3 Nucleotide long transcript + ATP => PPi + pol II transcription complex containing 3 Nucleotide long transcript + AMP
Location: nucleoplasm
Catalysed by: TFIIH, 3'-5' DNA helicase activity (active unit: ERCC3) (EC 5.6.2.4)
Where:
  pol II transcription complex containing 3 Nucleotide long transcript = complex of TFIIA, template DNA:3 nucleotide transcript hybrid, TFIIH, GTF2B, TFIIE, RNA Polymerase II (unphosphorylated):TFIIF complex, TFIID
PMID: 11784853, 8465201, 9405375
Followed by: step 3

Step 3: Addition of the fourth nucleotide on the Nascent Transcript: Second Transition
Formation of the third phosphodiester bond creates a 4-nt product. This commits the initiation complex to promoter escape. The short 4-nt transcript is still loosely associated with the RNA polymerase II initiation complex and can dissociate to yield abortive products, which are not further extended. Inhibition of ATP-hydrolysis by TFIIH does not lead to collapse of the open region any longer. The transcription complex has lost the sensitivity to single-stranded oligo-nucleotide inhibition. However, ATP-hydrolysis and TFIIH are required for efficient promoter escape. The open region ("transcription bubble") expands concomitant with the site of RNA-extension. In this case this region spans positions -9 to +4.
Reaction: NTP(4-) + pol II transcription complex containing 3 Nucleotide long transcript => PPi + pol II transcription complex containing 4 nucleotide long transcript + GTF2B
Location: nucleoplasm
Catalysed by: RNA Polymerase II (unphosphorylated):TFIIF complex, DNA-directed RNA polymerase activity (active unit: RNA Polymerase II holoenzyme complex (unphosphorylated)) (EC 2.7.7.6)
Where:
  pol II transcription complex containing 4 nucleotide long transcript = complex of TFIIA, TFIIH, TFIIE, RNA Polymerase II (unphosphorylated):TFIIF complex, TFIID, template DNA:4 nucleotide transcript hybrid
PMID: 11784853, 9405375
Followed by: step 4
Leads on, in another pathway, to: Abortive Initiation Before Second Transition (in RNA Polymerase II Pre-transcription Events)

Step 4: Addition of Nucleotides 5 through 9 on the growing Transcript
Formation of the second phosphodiester bond creates a 3-nt product. This transcript is still loosely associated with the RNA polymerase II initiation complex and can dissociate to yield abortive products, which are not further extended. At this stage pausing by RNA polymerase II may result in repeated slippage and reextension of the nascent RNA. The transcription complex still requires continued ATP-hydrolysis by TFIIH for efficient promoter escape. Basal transcription factor TFIIE dissociates from the initiation complex before position +10.
Basal transcription factor TFIIF may reassociate and can stimulate transcription elongation at multiple stages. The open region (“transcription bubble”) expands concomitant with the site of RNA-extension, eventually reaching an open region from -9 to +9.
Reaction: 5 NTP(4-) + pol II transcription complex containing 4 nucleotide long transcript => TFIIA + 5 PPi + TFIIE + pol II transcription complex containing 9 nucleotide long transcript + TFIID
Location: nucleoplasm
Catalysed by: RNA Polymerase II (unphosphorylated):TFIIF complex, DNA-directed RNA polymerase activity (active unit: RNA Polymerase II holoenzyme complex (unphosphorylated)) (EC 2.7.7.6)
Where:
  pol II transcription complex containing 9 nucleotide long transcript = complex of TFIIH, template DNA:9 nucleotide transcript hybrid, RNA Polymerase II (unphosphorylated):TFIIF complex
PMID: 11739720, 7601352, 9405375, 9256425
Followed by: step 5
Leads on, in another pathway, to: Abortive Initiation After Second Transition (in RNA Polymerase II Pre-transcription Events)

Step 5: Addition of nucleotides 10 and 11 on the growing transcript: Third Transition
Formation of phosphodiester bonds nine and ten creates RNA products, which do not dissociate from the RNA pol II initiation complex. The transcription complex has enter the productive elongation phase. TFIIH and ATP-hydrolysis are required for efficient promoter escape. The open region (“transcription bubble”) expands concomitant with the site of RNA-extension. The region upstream from the transcription start site (-9 to -3) collapses to the double-stranded state. TFIIH remains associated to the RNA pol II initiation complex.
Reaction: 2 NTP(4-) + pol II transcription complex containing 9 nucleotide long transcript => 2 PPi + pol II transcription complex containing 11 nucleotide long transcript
Location: nucleoplasm
Catalysed by: RNA Polymerase II (unphosphorylated):TFIIF complex, DNA-directed RNA polymerase activity (active unit: RNA Polymerase II holoenzyme complex (unphosphorylated)) (EC 2.7.7.6)
Where:
  pol II transcription complex containing 11 nucleotide long transcript = complex of TFIIH, template DNA:11 nucleotide transcript hybrid, RNA Polymerase II (unphosphorylated):TFIIF complex
PMID: 7601352, 9405375
Followed by: step 6

Step 6: Addition of nucleotides between position +11 and +30
RNA polymerase II transcription complexes are susceptible to transcriptional stalling and arrest, when extending nascent transcripts to 30-nt. This susceptibility depends on presence on down-stream DNA, the particular DNA-sequence of the template and presence of transcription factors. Transcription factor TFIIH remains associated to the RNA pol II elongation complex until position +30. At this stage transcription elongation factor TFIIS can rescue stalled transcription elongation complexes. The transcription bubble varies between 13- and 22-nt in size.
Reaction: NTP(4-) + pol II transcription complex containing 11 nucleotide long transcript => PPi + Pol II transcription complex containing transcript to +30
Location: nucleoplasm
Catalysed by: RNA Polymerase II (unphosphorylated):TFIIF complex, DNA-directed RNA polymerase activity (active unit: RNA Polymerase II holoenzyme complex (unphosphorylated)) (EC 2.7.7.6)
Where:
  Pol II transcription complex containing transcript to +30 = complex of TFIIH, template DNA:30 nt transcript hybrid, RNA Polymerase II (unphosphorylated):TFIIF complex
PMID: 9353262, 7601352, 11433015, 11486021
Leads on, in another pathway, to: Extrusion of 5'-end of 30 nt long transcript through the pore in Pol II complex (in RNA Pol II CTD phosphorylation and interaction with CE)

Step 7: Addition of the third nucleotide on the nascent transcript
Formation of the second phosphodiester bond creates a 3-nt product. This short transcript is still loosely associated with the RNA polymerase II initiation complex and can dissociate to yield abortive products, which are not further extended. The transcription complex still requires continued ATP-hydrolysis by TFIIH and remains sensitive to single-stranded oligo-nucleotide inhibition.
The open region (“transcription bubble”) expands concomitant with the site of RNA-extension. In this case this region spans positions -9 to +3.
Reaction: NTP(4-) + pol II transcription complex => PPi + pol II transcription complex containing 3 Nucleotide long transcript
Location: nucleoplasm
Catalysed by: RNA Polymerase II (unphosphorylated):TFIIF complex, DNA-directed RNA polymerase activity (active unit: RNA Polymerase II holoenzyme complex (unphosphorylated)) (EC 2.7.7.6)
PMID: 11784853, 9405375
Follows, from another pathway: Newly Formed Phosphodiester Bond Stabilized and PPi Released (in RNA Polymerase II Transcription Initiation)
Leads on, in another pathway, to: Abortive Initiation Before Second Transition (in RNA Polymerase II Pre-transcription Events)

Genes (48): CCNH, CDK7, ERCC2, ERCC3, GTF2A1, GTF2A2, GTF2B, GTF2E1, GTF2E2, GTF2F1, GTF2F2, GTF2H1, GTF2H2, GTF2H3, GTF2H4, GTF2H5, MNAT1, POLR2A, POLR2B, POLR2C, POLR2D, POLR2E, POLR2F, POLR2G, POLR2H, POLR2I, POLR2J, POLR2K, POLR2L, TAF1, TAF10, TAF11, TAF12, TAF13, TAF15, TAF1L, TAF2, TAF3, TAF4, TAF4B, TAF5, TAF6, TAF7, TAF7L, TAF8, TAF9, TAF9B, TBP